Compound: (R)-Malate
KEGG compound C00497
Also called: D-Malate; D-Malic acid

Properties
Formula: C4H6O5
Exact mass: 134.0215
Mol weight: 134.09

Reactions
(R)-Malate + NAD+ <=> Pyruvate + CO2 + NADH + H+ (R00215, EC 1.1.1.83)
(R)-Malate <=> Maleic acid + H2O (R02419, EC 4.2.1.31)
Succinyl-CoA + (R)-Malate <=> Succinate + (R)-Malyl-CoA (R10641, EC 2.8.3.20)

Pathways
Butanoate metabolism (map00650)
Metabolic pathways (map01100)

Cross-references
CAS: 636-61-3
PubChem: 3780
ChEBI: 15588 30796
PDB-CCD: MLT[PDBj]
J-GLOBAL: J14.674I
